Stk31 (MGI:MGI:1924735)
Organism: Mus musculus
Type: Gene Ontology causal activity model

Annotated activities:
- Stk31 acts causally upstream of or within protein phosphorylation [PMID 22205278]
- Stk31 has protein binding; input Piwil1 [PMID 22205278]
- Stk31 has protein kinase activity [PMID 22205278]
Other statements:
- Stk31 (located in acrosomal vesicle (part of spermatid)) [PMID 22205278]
- Stk31 (located in cytoplasm (part of oocyte)) [PMID 26362258]